Pathway figure: Summary of AERD associated single nucleotide polymorphisms in the genes of immune response and arachidonate pathway
Paper: Unraveling the Genetic Basis of Aspirin Hypersensitivity in Asthma Beyond Arachidonate Pathways. Se-Min Park, et al. Allergy Asthma Immunol Res. 2013 Sep;5(5):258-276. PMC3756172, Fig. 1
Text mining of the figure suggests these Homo sapiens genes: NLRP3, PPARG, ACE, ST7, IL4, ADAM33, IL13, SMOC2, CD4, SLC6A12, FCER1A, TLR4, CD14, HTL, SLC22A2, TLR3, LTC4S, EOS, IL5, HT, CACNG6, SP1, PTGER2, NAT2, PTGER3, PTGER4, PTGIR, RS1, CYSLTR2, RGS7BP

Caption: Summary of AERD associated single nucleotide polymorphisms in the genes of immune response and arachidonate pathway. OR, odds ratio; Ref, reference. (A) HLA DQ, Major histocompatibility complex, class II, DQ; HLA-DPB1, Major histocompatibility complex, class II, DP beta 1; IL4, INTERLEUKIN 4; IL 13, INTERLEUKIN 13; TBET, T-BOX EXPRESSED IN T CELLS; IL-10, Interleukin 10; TGF-beta 1, transforming growth factor, beta 1. (B) MS4A2, MEMBRANE-SPANNING 4-DOMAINS, SUBFAMILY A, MEMBER 7; FCER1γ, Fc fragment of IgE, high affinity I, receptor for; gamma polypeptide; FCER1α, Fc fragment of IgE, high affinity I, receptor for; alpha polypeptide. (C) LTC4S, Leukotriene C4 syntrhase; CACNG6, Calcium channel, voltage-dependent gamma-6 subunit; ALOX5, Arachidonate 5-lipoxygenase; NAT2, N-Acytyltransferase 2; CysLTR1, Cysteinyl leukotriene receptor 1; CysLTR2, Cysteinyl leukotriene receptor 2. (D) TLR3, TOLL-LIKE RECEPTOR 3. (E) NLRP3, NLR FAMILY, PYRIN DOMAIN-CONTAINING 3; PPARG, Peroxisome proliferator-activated receptor-gamma; ACE, Angiotensin 1-converting enzyme; ADAM33, A distegrin and metalloproteinase domain 33; FSIP1, Fibrous sheath interacting protein 1; EMID2, Emilin/multimerin domain-containing protein 2; SMOC2, Sparc-related modular calcium-binding protein 2; SLC6A12, Solute carrier family 6 (neurotransmitter transporter, betaine/gaba), member 12; SLC22A2, Solute carreier familyY 22 (organic cation transporter), member 2; KIF3A, Kinesin family member 3A. (F) ADORA1, adenosine A1 receptor; ADORA2A, adenosine A2a receptor; GPR44, G protein-coupled receptor 44; PTGER2, Prostaglandin E Receptor 2; PTGER3, Prostaglandin E Receptor 3; PTGER4, Prostaglandin E Receptor 4; PTGIR, Prostaglandin I2 receptor; TBXAS1, Thromboxane A synthase 1; TBXA2R, Thromboxane A2 receptor; RGS7BP, Regulator of G protein signaling 7-binding protein.
